# The Halogen-bonding Mobile Anion Transporter (H-MAT) Family (TC 2.B.95)

Transporter Classification Database family. Class 2: Electrochemical Potential-driven Transporters; subclass 2.B: Nonribosomally synthesized porters.

The Halogen-bonding Mobile Anion Transporter (H-MAT) Family Selective transmembrane transport of chloride over competing proton or hydroxide transport is key for the therapeutic application of anionophores. Current approaches rely on enhancing chloride anion encapsulation within synthetic anionophores. However, Johnson et al. 2023 reported the first example of a halogen bonding ion relay in which transport is facilitated by the exchange of ions between lipid-anchored receptors on opposite sides of the membrane. The system exhibits non-protonophoric chloride selectivity, uniquely arising from the lower kinetic barrier to chloride exchange between transporters within the membrane, compared to hydroxide, with selectivity maintained across membranes with different hydrophobic thicknesses. For a range of mobile carriers with known high chloride over hydroxide/proton selectivity, the discrimination is strongly dependent on membrane thickness. Thus, the selectivity of non-protonophoric mobile carriers does not arise from ion binding discrimination at the interface, but rather from a kinetic bias in transport rates, arising from differing membrane translocation rates of the anion-transporter complexes (Johnson et al. 2023).

New mechanisms of ion transport are based on membrane-anchored carriers. These abiotic anchored carriers can be subdivided into two classes: unimolecularand relay transporters. In the former, an individual ion carrier is tethered to a membrane anchoring unit with a sufficiently long linker such that it is capable of reaching across the bilayer and mediating ion transport via a carrier-like mechanism. Examples include molecular ion fishers (Li et al. 2020), swing transporters (Ren et al. 2019), and rotaxane-based shuttles (Wang et al. 2021). In contrast, relay transport, as originally demonstrated by McNally et al. 2008 requires two anchored ion receptors in opposite leaflets of the bilayer to facilitate the exchange of the ion across the membrane interior. Johnson et al. 2023 developed a relay transport system in which the activity is regulated by photo-isomerisation of the transporters within the membrane. Anchoring an ion carrier as part of a phospholipid is advantageous because it provides an amphiphilic transport system which enables enhanced formulation and delivery in future therapeutic applications, unlike typical lipophilic mobile ion carriers. Johnson et al. 2023 showed that this system is two orders of magnitude more active than the previous highest performing relay transporter, with significant selectivity for Cl− > OH−.